Ptdss2 (MGI:MGI:1351664)
GO-CAM causal activity model. Organism: Mus musculus.

Annotated activities:
- Ptdss2 has CDP-diacylglycerol-serine O-phosphatidyltransferase activity; occurs in fibroblast [mutant phenotype: PMID 12361952]
- Ptdss2 acts causally upstream of or within phosphatidylserine biosynthetic process (occurs in fibroblast) [mutant phenotype: PMID 12361952]
Other statements:
- Ptdss2 (located in intracellular anatomical structure) [direct assay: PMID 12361952]